ModelSEED model template for Gram-negative bacteria, version 7. Each reaction is followed by the functional roles that bring it into a model.

H2O [cytosol] + ATP [cytosol] + Galactose [extracellular] => ADP [cytosol] + Phosphate [cytosol] + H+ [cytosol] + Galactose [cytosol] (rxn05162; conditional)
  requires: Galactose/methyl galactoside ABC transport system, permease protein MglC (TC 3.A.1.2.3) AND Galactose/methyl galactoside ABC transport system, ATP-binding protein MglA (EC 3.6.3.17) AND Galactose/methyl galactoside ABC transport system, D-galactose-binding periplasmic protein MglB (TC 3.A.1.2.3) AND Galactose/methyl galactoside ABC transporter, permease protein MglC (EC 3.6.3.17) AND Galactose/methyl galactoside ABC transporter, ATP-binding protein MglA (EC 3.6.3.17) AND Galactose/methyl galactoside ABC transporter, substrate-binding protein MglB (EC 3.6.3.17)

These steps belong to the pathway Motility and Chemotaxis.